MNXR118342: reaction in the MetaNetX namespace

Reaction: 2-oxoglutarate + 3',4',5-trihydroxy-3,7-dimethoxyflavone + O2 = CO2 + succinate + 3',4',5,6-tetrahydroxy-3,7-dimethoxyflavone
Mass and charge balanced.
EC numbers: 1.14.11; 1.14.11.-

The same reaction in each source database:
- MetaCyc RXN-13839: 3,7-dimethylquercetin + 2-oxoglutarate + dioxygen => 3,7-dimethylquercetagetin + succinate + CO2
- ModelSEED rxn40561: O2 + 2-Oxoglutarate + 3,7-Di-O-methylquercetin = CO2 + Succinate + 3',4',5,6-Tetrahydroxy-3,7-dimethoxyflavone
